MNXR152640: (3R)-3-hydroxyoctanoyl-[acyl-carrier-protein] hydro-lyase

Reaction: (3R)-3-Hydroxyoctanoyl-[acyl-carrier protein] = trans-Oct-2-enoyl-[acp] + H2O
Not balanced or not checked.
Compounds:
- (3R)-3-Hydroxyoctanoyl-[acyl-carrier protein] (MNXM725897; keggC:C04620), C8H15O2S*, charge 0, SMILES [*]SC(=O)C[C@H](O)CCCCC
- trans-Oct-2-enoyl-[acp] (MNXM728590; keggC:C05751), C8H13OS*, charge 0, SMILES [*]SC(=O)/C=C/CCCCC
- H2O (WATER; mnx:WATER), H2O, charge 0, SMILES [H]O[H]
EC numbers: 2.3.1.-; 2.3.1.85 (fatty-acid synthase system); 2.3.1.86 (fatty-acyl-CoA synthase system); 4.2.1.59 (3-hydroxyacyl-[acyl-carrier-protein] dehydratase)

The same reaction in each source database:
- KEGG R04537 ((3R)-3-hydroxyoctanoyl-[acyl-carrier-protein] hydro-lyase): (3R)-3-Hydroxyoctanoyl-[acyl-carrier protein] <=> trans-Oct-2-enoyl-[acp] + H2O
